Pathway figure: The multi-step pathway of CENP-A-containing centromeric chromatin replication utilizing sequential, temporally separated steps across the mammalian cell cycle
Paper: Replicating centromeric chromatin: spatial and temporal control of CENP-A assembly. Yael Nechemia-Arbely, et al. Exp Cell Res. ;318(12):1353-1360. PMC3616609, F2
Possible Homo sapiens genes, matched automatically to the figure's text: APC, CDK2, CDK1, HJURP, CDC42, ECT2

Caption: Model of the multi-step pathway of CENP-A-containing centromeric chromatin replication utilizing sequential, temporally separated steps across the mammalian cell cycle. See full description in the main text.
